transmembrane protein 74
KEGG ortholog K28394
Symbol: TMEM74

Genes in model organisms:
Homo sapiens (human): TMEM74, TMEM74B
Rattus norvegicus (rat): Tmem74b, Tmem74
